Enzyme: CDPK1
Species: Plasmodium falciparum
Database: iPTMnet
Note: the organism is that of the substrates

Substrates (phosphorylation sites) (1):
- CDPK1 (CAMK family serine/threonine-protein kinase): S118 (UniProt); S17 (UniProt); S220 (UniProt); S28 (UniProt); S335 (UniProt); S34 (UniProt); T100 (UniProt); PMID 22539638, 32817103
